Regulon: TreR regulon
Species: Thermoanaerobacter tengcongensis MB4
Database: RegPrecise 3
Biological process: Trehalose utilization
Effector: Trehalose
Regulator family: LacI
Regulator locus tag: TTE0803
Regulog: TreR - Thermoanaerobacterales
Regulator type: Transcription factor
Regulation mode: repressor
Size: 5 genes in 2 operons
Method: comparative genomics reconstruction; positions are relative to the first gene's start codon

Regulated operons:
- treF-treG-treE-treP. Site: AACTGTAAGCGCTTTCAATA at -63 (score 6.1). Genes: treF (TTE0804): Predicted trehalose utilization ABC transporter, permease protein 1; treG (TTE0805): Predicted trehalose utilization ABC transporter, permease protein 2; treE (TTE0806): Predicted trehalose utilization ABC transporter, substrate-binding protein; treP (TTE0807): Trehalose phosphorylase (EC 2.4.1.64).
- treR. Site: AACTGTAAGCGGTTACAGTA at -41 (score 7.1). Genes: treR (TTE0803): Predicted trehalose utilization transcriptional regulator, LacI family.
